L-dopachrome tautomerase (Dct protein, dct, UniProt A1L1Y0)

Organism: not recorded

Reactions catalysed
L-Dopachrome => 5,6-Dihydroxyindole-2-carboxylic acid